# EPILEPTIC ENCEPHALOPATHY, EARLY INFANTILE, 1
Organism: Homo sapiens
Source: DisGeNet, disease

Members (2):
ARX, HCN1